LTD4 (cpd03540) in ModelSEED biochemistry

formula C25H39N2O6S, charge -1, mass 495.0; SMILES CCCCC/C=C\C/C=C\C=C\C=C\[C@@H](SC[C@H]([NH3+])C(=O)NCC(=O)[O-])[C@@H](O)CCCC(=O)[O-]; InChIKey YEESKJGWJFYOOK-IJHYULJSSA-M

Synonyms: (5S,6R,7E,9E,11Z,14Z)-6-({(2R)-2-amino-3-[(carboxylatomethyl)amino]-3-oxopropyl}sulfanyl)-5-hydroxyicosa-7,9,11,14-tetraenoate; Leukotriene D4; S-{(1R,2E,4E,6Z,9Z)-1-[(1S)-4-carboxylato-1-hydroxybutyl]pentadeca-2,4,6,9-tetraen-1-yl}-L-cysteinylglycinate; leukotriene D4; leukotriene D4 anion; leukotriene D4 monoanion; leukotriene-D4

KEGG C05951; MetaCyc CPD66-21; ChEBI 63166; BiGG leuktrD4

Formed in:
- H2O + Leukotriene C4 <=> L-Glutamate + LTD4 (rxn02727, EC 2.3.2.2, 3.4.19.14)
- Leukotriene C4 + Amino acid <=> LTD4 + 5-L-Glutamyl amino acid (rxn11577, EC 2.3.2.2)
- Leukotriene C4 + Amino-Acids-20 <=> LTD4 + 5-L-GLUTAMYL-L-AMINO-ACID (rxn26969, EC 2.3.2.2)
- H2O + Leukotriene C4 <=> LTD4 + DL-Glutamate (rxn31675, EC 2.3.2.2)
Consumed in:
- H2O + LTD4 <=> Glycine + LTE4 (rxn03427, EC 2.3.2.-, 3.4.13.19)
- LTD4 <=> 11-trans-leukotriene D4 (rxn60412)